One subsystem of iSDY_1059, a genome-scale metabolic model of Shigella dysenteriae Sd197: 18 reactions and 2 genes.

- Deoxyribose [extracellular space] <-> Deoxyribose [periplasm]. Deoxyribose transport via diffusion extracellular to periplasm, encoded by ompC.
- Salmochelin-SX [extracellular space] <-> Salmochelin-SX [periplasm]. Salmochelin SX via diffusion extracellular to periplasm, encoded by ompC.
- 3-Phospho-D-glycerate [extracellular space] <-> 3-Phospho-D-glycerate [periplasm]. 3 Phospho D glycerate transport via diffusion extracellular to periplasm, encoded by ompC.
- Isocitrate [extracellular space] <-> Isocitrate [periplasm]. Citrate transport via diffusion extracellular to periplasm, encoded by ompC.
- L Cystine [extracellular space] <-> L Cystine [periplasm]. L cystine transport via diffusion extracellular to periplasm, encoded by ompC.
- 3 Hydroxyphenylacetic acid [extracellular space] <-> 3 Hydroxyphenylacetic acid [periplasm]. 3 hydroxyphenylacetic acid transport via diffusion extracellular to periplasm, encoded by ompF or ompC.
- D Galactosamine [extracellular space] <-> D Galactosamine [periplasm]. D Galactosamine transport transport via diffusion extracellular to periplasm, encoded by ompF or ompC.
- Oxaloacetate [extracellular space] <-> Oxaloacetate [periplasm]. Oxaloacetate transport via diffusion extracellular to periplasm (EC 5.3.2.2), encoded by ompC.
- Tetrathionate [extracellular space] <-> Tetrathionate [periplasm]. Tetrathionate transport via diffusion extracellular to periplasm, encoded by ompC.
- D-Tagatose [extracellular space] <-> D-Tagatose [periplasm]. D Tagatose transport via diffusion extracellular to periplasm, encoded by ompC.
- 2-Aminoethylphosphonate [extracellular space] <-> 2-Aminoethylphosphonate [periplasm]. AEP transport via diffusion extracellular to periplasm, encoded by ompC.
- D-Glycerate 2-phosphate [extracellular space] <-> D-Glycerate 2-phosphate [periplasm]. D Glycerate 2 phosphate transport via diffusion extracellular to periplasm, encoded by ompC.
- Cis-Aconitate [extracellular space] <-> Cis-Aconitate [periplasm]. Cisaconitat transport via diffusion extracellular to periplasm, encoded by ompC.
- Formamide [extracellular space] <-> Formamide [periplasm]. Formamide transport via diffusion extracellular to periplasm, encoded by ompC.
- Aminoimidazole-riboside [extracellular space] <-> Aminoimidazole-riboside [periplasm]. Aminoimidazole riboside transport via diffusion extracellular to periplasm, encoded by ompC.
- Salicin [extracellular space] <-> Salicin [periplasm]. Salicin transport transport via diffusion extracellular to periplasm, encoded by ompF or ompC.
- Cellobiose [extracellular space] <-> Cellobiose [periplasm]. Cellobiose transport transport via diffusion extracellular to periplasm, encoded by ompF or ompC.
- Raffinose [extracellular space] <-> Raffinose [periplasm]. Raffinose transport transport via diffusion extracellular to periplasm, encoded by ompF or ompC.

Subsystem: Transport Outer Membrane Porin